Pathway figure: FASN and the cell death decision circuitry controlled by the BCL-2 family
Paper: Fatty acid synthase (FASN) regulates the mitochondrial priming of cancer cells. Barbara Schroeder, et al. Cell Death Dis. 2021 Nov;12(11):977. PMC8531299, F1
Automatic matches of the figure's words to Homo sapiens gene names (unchecked): ACLY, FASN, BID, BMF, HRK, BIK, BAD, BOK, BAX

Caption: We envisioned that the functional interaction between FASN-catalyzed endogenous fatty acid biogenesis and the BCL-2 family interaction network that controls the mitochondrial pathway of apoptosis might be the basis for the differential sensitivity to FASN inhibitors (FASNis). The BCL-2 family can be divided into three classes, namely the pro-apoptotic BAX/BAK proteins, the proapoptotic BH3-only proteins, and the pro-survival proteins, the latter inhibiting the activity of the pro-apoptotic BCL-2 family members. Although historically those BH3-only proteins able to directly activate BAX/BAK have been termed either “activators” and those targeting pro-survival proteins to indirectly activate BAX/BAK have been called “sensitizers”, this strict categorization is no longer appropriate as some “sensitizers” can exhibit direct activation functions under certain circumstances. Thus, BH3-only proteins can be better distinguished by their ability to either directly bind and “activate” BAX/BAK or indirectly “derepress” pro-survival proteins (via hindering the ability of pro-survival proteins to sequester BH3-only proteins to stop them activating BAX/BAK or impeding the ability of pro-survival proteins to bind to activated BAX/BAK and prevent their homo-oligomerization). BAX/BAK activation ultimately controls mitochondrial outer membrane permeabilization (MOMP), which precedes the release of mitochondria-stored cytochrome c (Cyt c) into the cytosol to promote apoptosome formation, subsequent activation of effector caspases, and apoptosis. The balanced interactions within the BCL-2 family involving activation of BH3-only proteins and inhibition by pro-survival proteins lastly sets how close a cell is to the threshold or apoptosis, a property called “mitochondrial priming”. Lack or low levels of activating/de-repressing events upon exposure to FASNis might lead to a resistant or unprimed state. When FASN blockade drives a high mitochondrial priming, cancer cells might acquire a primed-for-death state in which they ensure their survival by becoming “addicted” to anti-apoptotic proteins sequestering pro-apoptotic members. Created with BioRender.com.
